Progesterone
Bubalus bubalis, Comparative Toxicogenomics Database, MeSH D011374

Interactions in context:
- FSHB protein results in decreased abundance of Progesterone (PMID 21885231)
- IGF1 protein results in increased abundance of Progesterone (PMID 21885231)
